Text mining of the figure suggests these Homo sapiens genes: PC, FANCD2, NDUFAB1

Caption: General biosynthetic pathway of fatty acids and lipids in plants [PC phosphocholine; FAD fatty acid desaturase: KAS ketoacyl-ACP synthase] (: ; ).
Paper: The FAD2 Gene in Plants: Occurrence, Regulation, and Role. Aejaz A. Dar, et al. Front Plant Sci. 2017;8:1789. PMC5651529, F5
Pathway figure: General biosynthetic pathway of fatty acids and lipids in plants [PC phosphocholine; FAD fatty acid desaturase: KAS ketoacyl-ACP synthase] (: ; )
